SPRR2G (Homo sapiens): relations recorded in Comparative Toxicogenomics Database
This database curates links between chemicals and genes. Its gene-to-gene pairs are inferred by rule, often only because both genes are linked to the same chemical, so the cited papers may not show a direct effect.

SPRR2G has its state changed by ABCC1 [PMID 12018890, 23052202, 26598702]; AQP9 [PMID 15336539, 16968895, 19100828, 23563754, 25953102, 26598702]; CSF3 [PMID 22940758, 26598702]; SLC2A1 [PMID 17064664, 26598702].
SPRR2G is affected by 2,3,7,8-tetrachlorodibenzodioxine [PMID 23152189, 37788135]; Arsenic [PMID 32525701]; Arsenic Trioxide [PMID 26598702]; CGP 52608 [PMID 28238834]; aflatoxin B1 [PMID 27153756]; all-trans-retinoic acid [PMID 25240866]; benzo[a]pyrene [PMID 27901495]; hydroquinone [PMID 25240866, 31256213]; nickel atom [PMID 25583101]; sodium dodecyl sulfate [PMID 25240866, 31734321].
SPRR2G is in a complex with RORA.